OptFlux repository model iCyc792: Starch and sucrose metabolism
Organism: an organism that the file does not name
8 reactions and 12 genes.
The model file names no subsystems; reactions are grouped by the subsystem or pathway that their identifiers have in BiGG, VMH, KEGG or MetaCyc, so a group may be only a fragment of its pathway.

1. alpha-D-Glucoside glucohydrolase (rxn00022), EC 3.2.1.20
   H2O + Maltose -> 2 D-Glucose  (cytosol)
   Genes: (PCC7424_0521 or PCC7424_1902) and (PCC7424_4343)

2. Amylomaltase (maltotriose) (rxn08126), EC 2.4.1.25
   Maltose + Amylotriose <-> D-Glucose + Maltotetraose  (cytosol)
   Genes: PCC7424_2921 or PCC7424_4956

3. Amylomaltase (maltotetraose) (rxn08127), EC 2.4.1.25
   Maltose + Maltotetraose <-> D-Glucose + Maltopentaose  (cytosol)
   Genes: PCC7424_2921 or PCC7424_4956

4. Amylomaltase (maltopentaose) (rxn08128), EC 2.4.1.25
   Maltose + Maltopentaose <-> D-Glucose + Maltohexaose  (cytosol)
   Genes: PCC7424_2921 or PCC7424_4956

5. Maltose alpha-D-glucosylmutase (rxn01134), EC 5.4.99.16
   Maltose <-> TRHL  (cytosol)
   Genes: PCC7424_2917 or PCC7424_3928 or PCC7424_1579

6. Sucrose:orthophosphate alpha-D-glucosyltransferase (rxn00577), EC 2.4.1.7
   H+ + Phosphate + Sucrose <-> Glucose-1-phosphate + D-Fructose  (cytosol)
   Genes: PCC7424_3590

7. ATP:alpha-D-glucose-1-phosphate adenyltransferase (rxn00695), EC 2.7.7.27
   H+ + ATP + Glucose-1-phosphate -> PPi + ADPglucose  (cytosol)
   Genes: PCC7424_0473

8. beta-D-Glucose 1-phosphate 1,6-phosphomutase (rxn01967), EC 5.4.2.6
   beta-D-Glucose 1-phosphate <-> beta-D-Glucose 6-phosphate  (cytosol)
   Genes: PCC7424_4325 or PCC7424_4434